MNXR206694: reaction in the MetaNetX namespace

Reaction: acetyl-CoA (MNXM1104266) + (4R,6Z)-4-hydroxydodec-6-enoic acid (MNXM747406) = CoA (MNXM727276) + (6R,8Z)-6-Hydroxy-3-oxotetradecenoic acid (MNXM728935)
Mass and charge balanced.
Compounds:
- acetyl-CoA (MNXM1104266; chebi:57288), C23H34N7O17P3S, charge -4, SMILES CC(=O)SCCNC(=O)CCNC(=O)[C@H](O)C(C)(C)COP(=O)([O-])OP(=O)([O-])OC[C@H]1O[C@@H](N2C=NC3=C2N=CN=C3N)[C@H](O)[C@@H]1OP(=O)([O-])[O-]
- (4R,6Z)-4-hydroxydodec-6-enoic acid (MNXM747406; chebi:143993), C12H22O3, charge 0, SMILES CCCCC/C=C\C[C@H](O)CCC(=O)O
- CoA (MNXM727276; chebi:57287), C21H32N7O16P3S, charge -4, SMILES CC(C)(COP(=O)([O-])OP(=O)([O-])OC[C@H]1O[C@@H](N2C=NC3=C2N=CN=C3N)[C@H](O)[C@@H]1OP(=O)([O-])[O-])[C@@H](O)C(=O)NCCC(=O)NCCS
- (6R,8Z)-6-Hydroxy-3-oxotetradecenoic acid (MNXM728935; chebi:169032), C14H24O4, charge 0, SMILES CCCCC/C=C\C[C@H](O)CCC(=O)CC(=O)O

The same reaction in each source database:
- VMH RE3388M: Coenzyme A + 3-oxo-6(R)-hydroxy-tetradec-8-cis-enoate => Acetyl-CoA + 4(R)-hydroxy-dodec-6Z-enoate
